MNXR204531: reaction in the MetaNetX namespace

Reaction: D-glucuronate (MNXM1105765) + diclofenac (MNXM155315) + H(+) (MNXM1) = diclofenac beta-D-glucosiduronic acid (MNXM510850) + H2O (WATER)
Mass and charge balanced.

The same reaction in each source database:
- VMH DCF_GLC_GLCAASE: Water + Diclofenac Acyl Glucuronide => h + D-glucuronate + Diclofenac
- VMH DCF_GLC_GLCAASEe: Water + Diclofenac Acyl Glucuronide => D-glucuronate + h + Diclofenac
- VMH DCF_GLC_GLCAASEepp: Water + Diclofenac Acyl Glucuronide => D-glucuronate + h + Diclofenac
